L-tryptophyl-[peptidyl-carrier protein] (cpd42988) in ModelSEED biochemistry

Formed in:
- ATP + L-Tryptophan + holo-[peptidyl-carrier protein] <=> PPi + AMP + L-tryptophyl-[peptidyl-carrier protein] (rxn55127)
- (L-tryptophanyl)adenylate + holo-[peptidyl-carrier protein] <=> AMP + L-tryptophyl-[peptidyl-carrier protein] (rxn55128)